Relations of Homo sapiens MIR517A in Comparative Toxicogenomics Database, through Pathway Commons

MIR517A is affected by (-)-citrinin [PMID 30428381]; Aflatoxin B2 alpha [PMID 30157460]; Resveratrol [PMID 22016468]; benzo[a]pyrene [PMID 27901495]; ochratoxin A [PMID 30428381]; progesterone [PMID 22950660].